UBB: innate immunity interactions
Curated in InnateDB. Organism: Homo sapiens.

ATP5A1 interacts with UBB (physical association). deubiquitinase assay, T cell, T-lymphocyte cell line, PMID 24816145
Complex of 5 interactors (physical association). enzymatic study, PMID 14636569
DDX6 interacts with UBB (physical association). deubiquitinase assay, T cell, T-lymphocyte cell line, PMID 24816145
EIF3B interacts with UBB (physical association). deubiquitinase assay, T cell, T-lymphocyte cell line, PMID 24816145
EZH2 interacts with UBB (physical association). affinity chromatography technology, PMID 21659531; anti bait coimmunoprecipitation, epithelial cell, prostate gland, PMID 24457600; affinity chromatography technology, PMID 24457600
HMGN4 interacts with UBB (physical association). deubiquitinase assay, T cell, T-lymphocyte cell line, PMID 24816145
HSF1 interacts with UBB (physical association; UBB dna). chromatin immunoprecipitation assay, epithelial cell, embryonic kidney cell line, PMID 25204655
LCP1 interacts with UBB (physical association). deubiquitinase assay, T cell, T-lymphocyte cell line, PMID 24816145
MAP3K7 interacts with UBB (physical association). deubiquitinase assay, T cell, T-lymphocyte cell line, PMID 24816145
SUZ12 interacts with UBB (physical association). anti bait coimmunoprecipitation, epithelial cell, prostate gland, PMID 24457600; affinity chromatography technology, PMID 24457600
Ubiquitination reaction involving AARS and UBB (ubiquitination reaction). ubiquitinase assay, T cell, T-lymphocyte cell line, PMID 24816145
Ubiquitination reaction involving ACTG1 and UBB (ubiquitination reaction). deubiquitinase assay, T cell, T-lymphocyte cell line, PMID 24816145
Ubiquitination reaction involving ACTL6A and UBB (ubiquitination reaction). ubiquitinase assay, T cell, T-lymphocyte cell line, PMID 24816145
Ubiquitination reaction involving ADA and UBB (ubiquitination reaction). ubiquitinase assay, T cell, T-lymphocyte cell line, PMID 24816145
Ubiquitination reaction involving ADSS and UBB (ubiquitination reaction). deubiquitinase assay, T cell, T-lymphocyte cell line, PMID 24816145
Ubiquitination reaction involving ALYREF and UBB (ubiquitination reaction). deubiquitinase assay, T cell, T-lymphocyte cell line, PMID 24816145
Ubiquitination reaction involving ANXA6 and UBB (ubiquitination reaction). ubiquitinase assay, T cell, T-lymphocyte cell line, PMID 24816145
Ubiquitination reaction involving ATAD3A and UBB (ubiquitination reaction). ubiquitinase assay, T cell, T-lymphocyte cell line, PMID 24816145
Ubiquitination reaction involving ATAD3B and UBB (ubiquitination reaction). ubiquitinase assay, T cell, T-lymphocyte cell line, PMID 24816145
Ubiquitination reaction involving BMI1 and UBB (ubiquitination reaction). ubiquitinase assay, T cell, T-lymphocyte cell line, PMID 24816145
Ubiquitination reaction involving CAPRIN1 and UBB (ubiquitination reaction). ubiquitinase assay, T cell, T-lymphocyte cell line, PMID 24816145
Ubiquitination reaction involving CLPX and UBB (ubiquitination reaction). ubiquitinase assay, T cell, T-lymphocyte cell line, PMID 24816145
Ubiquitination reaction involving CORO1A and UBB (ubiquitination reaction). ubiquitinase assay, T cell, T-lymphocyte cell line, PMID 24816145
Ubiquitination reaction involving DBI and UBB (ubiquitination reaction). deubiquitinase assay, T cell, T-lymphocyte cell line, PMID 24816145
Ubiquitination reaction involving DES and UBB (ubiquitination reaction). ubiquitinase assay, T cell, T-lymphocyte cell line, PMID 24816145
Ubiquitination reaction involving DIAPH1 and UBB (ubiquitination reaction). ubiquitinase assay, T cell, T-lymphocyte cell line, PMID 24816145
Ubiquitination reaction involving EEF2 and UBB (ubiquitination reaction). ubiquitinase assay, T cell, T-lymphocyte cell line, PMID 24816145
Ubiquitination reaction involving EIF4G1 and UBB (ubiquitination reaction). ubiquitinase assay, T cell, T-lymphocyte cell line, PMID 24816145
Ubiquitination reaction involving FDPS and UBB (ubiquitination reaction). ubiquitinase assay, T cell, T-lymphocyte cell line, PMID 24816145
Ubiquitination reaction involving GDI2 and UBB (ubiquitination reaction). ubiquitinase assay, T cell, T-lymphocyte cell line, PMID 24816145
Ubiquitination reaction involving GIGYF2 and UBB (ubiquitination reaction). deubiquitinase assay, T cell, T-lymphocyte cell line, PMID 24816145
Ubiquitination reaction involving GMPS and UBB (ubiquitination reaction). ubiquitinase assay, T cell, T-lymphocyte cell line, PMID 24816145
Ubiquitination reaction involving GSPT1 and UBB (ubiquitination reaction). ubiquitinase assay, T cell, T-lymphocyte cell line, PMID 24816145
Ubiquitination reaction involving GSPT2 and UBB (ubiquitination reaction). ubiquitinase assay, T cell, T-lymphocyte cell line, PMID 24816145
Ubiquitination reaction involving GTF2F1 and UBB (ubiquitination reaction). ubiquitinase assay, T cell, T-lymphocyte cell line, PMID 24816145
Ubiquitination reaction involving HDGF and UBB (ubiquitination reaction). ubiquitinase assay, T cell, T-lymphocyte cell line, PMID 24816145
Ubiquitination reaction involving HMGA1 and UBB (ubiquitination reaction). ubiquitinase assay, T cell, T-lymphocyte cell line, PMID 24816145
Ubiquitination reaction involving HMGB2 and UBB (ubiquitination reaction). ubiquitinase assay, T cell, T-lymphocyte cell line, PMID 24816145
Ubiquitination reaction involving HSP90AA1 and UBB (ubiquitination reaction). ubiquitinase assay, T cell, T-lymphocyte cell line, PMID 24816145
Ubiquitination reaction involving HSP90AB1 and UBB (ubiquitination reaction). ubiquitinase assay, T cell, T-lymphocyte cell line, PMID 24816145
Ubiquitination reaction involving HSP90B1 and UBB (ubiquitination reaction). deubiquitinase assay, T cell, T-lymphocyte cell line, PMID 24816145
Ubiquitination reaction involving HSPA5 and UBB (ubiquitination reaction). ubiquitinase assay, T cell, T-lymphocyte cell line, PMID 24816145
Ubiquitination reaction involving HSPA8 and UBB (ubiquitination reaction). ubiquitinase assay, T cell, T-lymphocyte cell line, PMID 24816145
Ubiquitination reaction involving HSPA9 and UBB (ubiquitination reaction). ubiquitinase assay, T cell, T-lymphocyte cell line, PMID 24816145
Ubiquitination reaction involving HSPD1 and UBB (ubiquitination reaction). ubiquitinase assay, T cell, T-lymphocyte cell line, PMID 24816145
Ubiquitination reaction involving IGBP1 and UBB (ubiquitination reaction). ubiquitinase assay, T cell, T-lymphocyte cell line, PMID 24816145
Ubiquitination reaction involving IQGAP1 and UBB (ubiquitination reaction). ubiquitinase assay, T cell, T-lymphocyte cell line, PMID 24816145
Ubiquitination reaction involving LRRFIP1 and UBB (ubiquitination reaction). ubiquitinase assay, T cell, T-lymphocyte cell line, PMID 24816145
Ubiquitination reaction involving LZIC and UBB (ubiquitination reaction). ubiquitinase assay, T cell, T-lymphocyte cell line, PMID 24816145
Ubiquitination reaction involving MCM6 and UBB (ubiquitination reaction). deubiquitinase assay, T cell, T-lymphocyte cell line, PMID 24816145
Ubiquitination reaction involving MRRF and UBB (ubiquitination reaction). ubiquitinase assay, T cell, T-lymphocyte cell line, PMID 24816145
Ubiquitination reaction involving MSN and UBB (ubiquitination reaction). ubiquitinase assay, T cell, T-lymphocyte cell line, PMID 24816145
Ubiquitination reaction involving MTHFD1 and UBB (ubiquitination reaction). ubiquitinase assay, T cell, T-lymphocyte cell line, PMID 24816145
Ubiquitination reaction involving MYH10 and UBB (ubiquitination reaction). ubiquitinase assay, T cell, T-lymphocyte cell line, PMID 24816145
Ubiquitination reaction involving MYH14 and UBB (ubiquitination reaction). ubiquitinase assay, T cell, T-lymphocyte cell line, PMID 24816145
Ubiquitination reaction involving MYH9 and UBB (ubiquitination reaction). ubiquitinase assay, T cell, T-lymphocyte cell line, PMID 24816145
Ubiquitination reaction involving NAA15 and UBB (ubiquitination reaction). deubiquitinase assay, T cell, T-lymphocyte cell line, PMID 24816145
Ubiquitination reaction involving NAP1L4 and UBB (ubiquitination reaction). ubiquitinase assay, T cell, T-lymphocyte cell line, PMID 24816145
Ubiquitination reaction involving NOLC1 and UBB (ubiquitination reaction). ubiquitinase assay, T cell, T-lymphocyte cell line, PMID 24816145
Ubiquitination reaction involving NONO and UBB (ubiquitination reaction). ubiquitinase assay, T cell, T-lymphocyte cell line, PMID 24816145
Ubiquitination reaction involving NQO2 and UBB (ubiquitination reaction). deubiquitinase assay, T cell, T-lymphocyte cell line, PMID 24816145
Ubiquitination reaction involving NSUN2 and UBB (ubiquitination reaction). ubiquitinase assay, T cell, T-lymphocyte cell line, PMID 24816145
Ubiquitination reaction involving NUCKS1 and UBB (ubiquitination reaction). deubiquitinase assay, T cell, T-lymphocyte cell line, PMID 24816145
Ubiquitination reaction involving NUDC and UBB (ubiquitination reaction). ubiquitinase assay, T cell, T-lymphocyte cell line, PMID 24816145
Ubiquitination reaction involving OXCT1 and UBB (ubiquitination reaction). ubiquitinase assay, T cell, T-lymphocyte cell line, PMID 24816145
Ubiquitination reaction involving PABPC1 and UBB (ubiquitination reaction). ubiquitinase assay, T cell, T-lymphocyte cell line, PMID 24816145
Ubiquitination reaction involving PABPC3 and UBB (ubiquitination reaction). ubiquitinase assay, T cell, T-lymphocyte cell line, PMID 24816145
Ubiquitination reaction involving PAFAH1B3 and UBB (ubiquitination reaction). ubiquitinase assay, T cell, T-lymphocyte cell line, PMID 24816145
Ubiquitination reaction involving PDAP1 and UBB (ubiquitination reaction). ubiquitinase assay, T cell, T-lymphocyte cell line, PMID 24816145
Ubiquitination reaction involving PDS5A and UBB (ubiquitination reaction). ubiquitinase assay, T cell, T-lymphocyte cell line, PMID 24816145
Ubiquitination reaction involving PGAM1 and UBB (ubiquitination reaction). ubiquitinase assay, T cell, T-lymphocyte cell line, PMID 24816145
Ubiquitination reaction involving PGK1 and UBB (ubiquitination reaction). ubiquitinase assay, T cell, T-lymphocyte cell line, PMID 24816145
Ubiquitination reaction involving PHGDH and UBB (ubiquitination reaction). ubiquitinase assay, T cell, T-lymphocyte cell line, PMID 24816145
Ubiquitination reaction involving PPM1G and UBB (ubiquitination reaction). ubiquitinase assay, T cell, T-lymphocyte cell line, PMID 24816145
Ubiquitination reaction involving PPP2CA and UBB (ubiquitination reaction). deubiquitinase assay, T cell, T-lymphocyte cell line, PMID 24816145
Ubiquitination reaction involving PPP2CB and UBB (ubiquitination reaction). deubiquitinase assay, T cell, T-lymphocyte cell line, PMID 24816145
Ubiquitination reaction involving PRKAR1A and UBB (ubiquitination reaction). ubiquitinase assay, T cell, T-lymphocyte cell line, PMID 24816145
Ubiquitination reaction involving PRRC2C and UBB (ubiquitination reaction). ubiquitinase assay, T cell, T-lymphocyte cell line, PMID 24816145
Ubiquitination reaction involving PSMA4 and UBB (ubiquitination reaction). ubiquitinase assay, T cell, T-lymphocyte cell line, PMID 24816145
Ubiquitination reaction involving PTMA and UBB (ubiquitination reaction). ubiquitinase assay, T cell, T-lymphocyte cell line, PMID 24816145
Ubiquitination reaction involving RAB35 and UBB (ubiquitination reaction). deubiquitinase assay, T cell, T-lymphocyte cell line, PMID 24816145
Ubiquitination reaction involving RNF20 and UBB (ubiquitination reaction). ubiquitinase assay, T cell, T-lymphocyte cell line, PMID 24816145
Ubiquitination reaction involving RPAP3 and UBB (ubiquitination reaction). deubiquitinase assay, T cell, T-lymphocyte cell line, PMID 24816145
Ubiquitination reaction involving RPL27A and UBB (ubiquitination reaction). ubiquitinase assay, T cell, T-lymphocyte cell line, PMID 24816145
Ubiquitination reaction involving RPL28 and UBB (ubiquitination reaction). ubiquitinase assay, T cell, T-lymphocyte cell line, PMID 24816145
Ubiquitination reaction involving RPL30 and UBB (ubiquitination reaction). ubiquitinase assay, T cell, T-lymphocyte cell line, PMID 24816145
Ubiquitination reaction involving RPL5 and UBB (ubiquitination reaction). ubiquitinase assay, T cell, T-lymphocyte cell line, PMID 24816145
Ubiquitination reaction involving RPS20 and UBB (ubiquitination reaction). ubiquitinase assay, T cell, T-lymphocyte cell line, PMID 24816145
Ubiquitination reaction involving RPS6 and UBB (ubiquitination reaction). ubiquitinase assay, T cell, T-lymphocyte cell line, PMID 24816145
Ubiquitination reaction involving RPS8 and UBB (ubiquitination reaction). ubiquitinase assay, T cell, T-lymphocyte cell line, PMID 24816145
Ubiquitination reaction involving RPS9 and UBB (ubiquitination reaction). ubiquitinase assay, T cell, T-lymphocyte cell line, PMID 24816145
Ubiquitination reaction involving SARNP and UBB (ubiquitination reaction). ubiquitinase assay, T cell, T-lymphocyte cell line, PMID 24816145
Ubiquitination reaction involving SET and UBB (ubiquitination reaction). ubiquitinase assay, T cell, T-lymphocyte cell line, PMID 24816145
Ubiquitination reaction involving SOD1 and UBB (ubiquitination reaction). ubiquitinase assay, T cell, T-lymphocyte cell line, PMID 24816145
Ubiquitination reaction involving SSSCA1 and UBB (ubiquitination reaction). ubiquitinase assay, T cell, T-lymphocyte cell line, PMID 24816145
Ubiquitination reaction involving STIP1 and UBB (ubiquitination reaction). ubiquitinase assay, T cell, T-lymphocyte cell line, PMID 24816145
Ubiquitination reaction involving STMN1 and UBB (ubiquitination reaction). ubiquitinase assay, T cell, T-lymphocyte cell line, PMID 24816145
Ubiquitination reaction involving TBCA and UBB (ubiquitination reaction). ubiquitinase assay, T cell, T-lymphocyte cell line, PMID 24816145
Ubiquitination reaction involving TCEAL3 and UBB (ubiquitination reaction). ubiquitinase assay, T cell, T-lymphocyte cell line, PMID 24816145
Ubiquitination reaction involving TCEAL5 and UBB (ubiquitination reaction). ubiquitinase assay, T cell, T-lymphocyte cell line, PMID 24816145
Ubiquitination reaction involving TCEAL6 and UBB (ubiquitination reaction). ubiquitinase assay, T cell, T-lymphocyte cell line, PMID 24816145
Ubiquitination reaction involving TERF2IP and UBB (ubiquitination reaction). ubiquitinase assay, T cell, T-lymphocyte cell line, PMID 24816145
Ubiquitination reaction involving THOC2 and UBB (ubiquitination reaction). ubiquitinase assay, T cell, T-lymphocyte cell line, PMID 24816145
Ubiquitination reaction involving TIAL1 and UBB (ubiquitination reaction). deubiquitinase assay, T cell, T-lymphocyte cell line, PMID 24816145
Ubiquitination reaction involving TKT and UBB (ubiquitination reaction). ubiquitinase assay, T cell, T-lymphocyte cell line, PMID 24816145
Ubiquitination reaction involving TOR1AIP1 and UBB (ubiquitination reaction). ubiquitinase assay, T cell, T-lymphocyte cell line, PMID 24816145
Ubiquitination reaction involving TPM1 and UBB (ubiquitination reaction). ubiquitinase assay, T cell, T-lymphocyte cell line, PMID 24816145
Ubiquitination reaction involving TPM2 and UBB (ubiquitination reaction). ubiquitinase assay, T cell, T-lymphocyte cell line, PMID 24816145
Ubiquitination reaction involving TPM3 and UBB (ubiquitination reaction). ubiquitinase assay, T cell, T-lymphocyte cell line, PMID 24816145
Ubiquitination reaction involving TPM4 and UBB (ubiquitination reaction). ubiquitinase assay, T cell, T-lymphocyte cell line, PMID 24816145
Ubiquitination reaction involving TRIM28 and UBB (ubiquitination reaction). ubiquitinase assay, T cell, T-lymphocyte cell line, PMID 24816145
Ubiquitination reaction involving TUBA1A and UBB (ubiquitination reaction). ubiquitinase assay, T cell, T-lymphocyte cell line, PMID 24816145
Ubiquitination reaction involving TUBA1B and UBB (ubiquitination reaction). ubiquitinase assay, T cell, T-lymphocyte cell line, PMID 24816145
Ubiquitination reaction involving TUBA1C and UBB (ubiquitination reaction). ubiquitinase assay, T cell, T-lymphocyte cell line, PMID 24816145
Ubiquitination reaction involving TUBA3C and UBB (ubiquitination reaction). ubiquitinase assay, T cell, T-lymphocyte cell line, PMID 24816145
Ubiquitination reaction involving TUBA4A and UBB (ubiquitination reaction). ubiquitinase assay, T cell, T-lymphocyte cell line, PMID 24816145
Ubiquitination reaction involving TUBA8 and UBB (ubiquitination reaction). ubiquitinase assay, T cell, T-lymphocyte cell line, PMID 24816145
Ubiquitination reaction involving UBA1 and UBB (ubiquitination reaction). ubiquitinase assay, T cell, T-lymphocyte cell line, PMID 24816145
Ubiquitination reaction involving UBE2L3 and UBB (ubiquitination reaction). ubiquitinase assay, T cell, T-lymphocyte cell line, PMID 24816145
Ubiquitination reaction involving UPF1 and UBB (ubiquitination reaction). ubiquitinase assay, T cell, T-lymphocyte cell line, PMID 24816145
Ubiquitination reaction involving USP14 and UBB (ubiquitination reaction). ubiquitinase assay, T cell, T-lymphocyte cell line, PMID 24816145
Ubiquitination reaction involving USP2 and UBB (ubiquitination reaction). ubiquitinase assay, T cell, T-lymphocyte cell line, PMID 24816145
Ubiquitination reaction involving UTP14A and UBB (ubiquitination reaction). ubiquitinase assay, T cell, T-lymphocyte cell line, PMID 24816145
Ubiquitination reaction involving VIM and UBB (ubiquitination reaction). ubiquitinase assay, T cell, T-lymphocyte cell line, PMID 24816145
Ubiquitination reaction involving YWHAE and UBB (ubiquitination reaction). ubiquitinase assay, T cell, T-lymphocyte cell line, PMID 24816145
Ubiquitination reaction involving YWHAG and UBB (ubiquitination reaction). ubiquitinase assay, T cell, T-lymphocyte cell line, PMID 24816145
Ubiquitination reaction involving YWHAQ and UBB (ubiquitination reaction). ubiquitinase assay, T cell, T-lymphocyte cell line, PMID 24816145
Ubiquitination reaction involving YWHAZ and UBB (ubiquitination reaction). ubiquitinase assay, T cell, T-lymphocyte cell line, PMID 24816145
Ubiquitination reaction involving ZMAT2 and UBB (ubiquitination reaction). deubiquitinase assay, T cell, T-lymphocyte cell line, PMID 24816145
ZFAND2B interacts with UBB (physical association). anti tag coimmunoprecipitation, epithelial cell, embryonic kidney cell line, PMID 26186194